SBML model, repository sybila/biodivine-boolean-models: Hmox1 pathway (part 1 of 2)

Organism: Homo sapiens


Species
- Nrf2/Maf_complex: symbol csa2; levels 0-1
- BACH1/Maf_complex: symbol csa4; levels 0-1
- ALAS1:ALAS2_complex: symbol csa5; levels 0-1; fixed; UniProt P13196 ALAS1; UniProt P22557 ALAS2
- Ubiquitin Ligase Complex_complex_Cytosol: symbol csa8; levels 0-1; UniProt Q14145 KEAP1; UniProt Q15843 NEDD8; UniProt Q13618 CUL3; UniProt P62877 RBX1; UniProt Q16236 NFE2L2; InterPro IPR000608
- Ubiquitin Ligase Complex_complex_Cytosol: symbol csa10; levels 0-1; UniProt Q14145 KEAP1; UniProt Q15843 NEDD8; UniProt Q13618 CUL3; UniProt P62877 RBX1; UniProt Q16236 NFE2L2; UniProt P0CG48 UBC; InterPro IPR000608
- NLRP3 elicitors:NLRP3 oligomer:ASC:Procaspase1_complex: symbol csa78; levels 0-1; UniProt P29466 CASP1; UniProt Q9ULZ3 PYCARD
- SLC40A1:CP:Cu2+_complex: symbol csa12; levels 0-1; UniProt P00450 CP; UniProt Q9NP59 SLC40A1; CHEBI:29036
- CYBRD1:Heme_complex: symbol csa13; levels 0-1; fixed; UniProt Q53TN4 CYBRD1; CHEBI:30413
- ALAD:Zn2+_complex: symbol csa14; levels 0-1; fixed; UniProt P13716 ALAD; CHEBI:29105
- NLRP3 elicitors:NLRP3 oligomer:ASC_complex: symbol csa81; levels 0-1; UniProt Q9ULZ3 PYCARD; CHEBI:36080
- CUL3:RBX1_complex: symbol csa19; levels 0-1; fixed; UniProt Q13618 CUL3; UniProt P62877 RBX1
- SLC40A1:HEPH:Cu2+_complex: symbol csa22; levels 0-1; fixed; UniProt Q9BQS7 HEPH; UniProt Q9NP59 SLC40A1; CHEBI:28694
- TFRC:holoTF_complex_Cytosol: symbol csa27; levels 0-1; UniProt P02787 TF; CHEBI:29034; UniProt P02786 TFRC
- TFRC:holoTF_complex_Endosome Lumen: symbol csa29; levels 0-1; UniProt P02787 TF; CHEBI:29034; UniProt P02786 TFRC
- TFRC:TF_complex_Endosome Lumen: symbol csa30; levels 0-1; UniProt P02787 TF; UniProt P02786 TFRC
- TFRC:TF_complex_Cytosol: symbol csa31; levels 0-1; UniProt P02787 TF; UniProt P02786 TFRC
- Ubiquitin Ligase Complex_complex_Cytosol: symbol csa32; levels 0-1; UniProt Q14145 KEAP1; UniProt Q15843 NEDD8; UniProt Q13618 CUL3; UniProt P62877 RBX1; UniProt Q16236 NFE2L2; UniProt P0CG48 UBC; InterPro IPR000608
- HMBS:DIPY_complex: symbol csa15; levels 0-1; fixed; CHEBI:36319; UniProt P08397 HMBS
- Oxidized thioredoxin:TXNIP_complex: symbol csa68; levels 0-1; fixed; UniProt P10599 TXN; UniProt Q9H3M7 TXNIP
- NLRP3 elicitors:NLRP3 oligomer_complex: symbol csa80; levels 0-1; CHEBI:36080
- NLRP3:SUGT1:HSP90_complex: symbol csa72; levels 0-1; UniProt P08238 HSP90AB1; UniProt Q96P20 NLRP3; UniProt Q9Y2Z0 SUGT1
- Thioredoxin:TXNIP_complex: symbol csa69; levels 0-1; UniProt P10599 TXN; UniProt Q9H3M7 TXNIP
- Nf-KB Complex_complex: symbol csa101; levels 0-1; fixed; UniProt P19838 NFKB1; UniProt Q04206 RELA; UniProt Q00653 NFKB2
- BLVRA:Zn2+_complex: symbol csa21; levels 0-1; CHEBI:29805; UniProt P53004 BLVRA
- NLRP3 elicitors:NLRP3_complex: symbol csa79; levels 0-1; UniProt P05067 APP; UniProt P09616 hly; UniProt P08238 HSP90AB1; UniProt Q96P20 NLRP3; UniProt Q9Y2Z0 SUGT1; CHEBI:46661; CHEBI:16336; CHEBI:30563
- TXNIP:NLRP3_complex: symbol csa74; levels 0-1; UniProt Q9H3M7 TXNIP; UniProt Q96P20 NLRP3
- PSTPIP1 trimer:Pyrin trimer_complex: symbol csa83; levels 0-1; UniProt O15553 MEFV; UniProt O43586 PSTPIP1
- dsDNA:AIM2 oligomer_complex: symbol csa89; levels 0-1; CHEBI:36080
- dsDNA:AIM2 oligomer:ASC_complex: symbol csa87; levels 0-1; CHEBI:36080; UniProt Q9ULZ3 PYCARD
- Pyrin trimer_complex: symbol csa85; levels 0-1; fixed; UniProt O15553 MEFV
- dsDNA:AIM2_complex: symbol csa86; levels 0-1; CHEBI:16991; UniProt O14862 AIM2
- Pyrin trimer:ASC_complex: symbol csa88; levels 0-1; UniProt O15553 MEFV; UniProt Q9ULZ3 PYCARD
- dsDNA:AIM2 oligomer:ASC:Procaspase-1_complex: symbol csa90; levels 0-1
- Ferritin_complex: symbol csa11; levels 0-1; UniProt P02794 FTH1
- ALB/BIL_complex: symbol csa3; levels 0-1; UniProt P02768 ALB; CHEBI:16990
- Caspase-1 Tetramer_complex: symbol csa93; levels 0-1; UniProt P29466 CASP1
- CASP1(120-197):CASP1(317-404)_complex: symbol csa94; levels 0-1; UniProt P29466 CASP1
- PPO:FAD_complex: symbol csa17; levels 0-1; fixed; CHEBI:16238; UniProt P50336 PPOX
- MAF: symbol sa5; levels 0-1; fixed; UniProt O75444 MAF
- NRF2_empty: symbol sa6; levels 0-1; fixed; UniProt Q16236 NFE2L2
- Panhematin_drug: symbol sa20; levels 0-1; fixed; CHEBI:50385
- Heme_simple_molecule_Cytosol: symbol sa21; levels 0-1; CHEBI:30413
- Biliverdin_simple_molecule: symbol sa22; levels 0-1; CHEBI:17033
- Heme_simple_molecule_Mitochondrial Matrix: symbol sa23; levels 0-1; CHEBI:30413
- O2_simple_molecule_Cytosol: symbol sa24; levels 0-1; fixed; CHEBI:15379
- NADPH_simple_molecule_Cytosol: symbol sa25; levels 0-1; fixed; CHEBI:16474
- H2O_simple_molecule_Cytosol: symbol sa26; levels 0-1; CHEBI:15377
- NADP+_simple_molecule_Cytosol: symbol sa27; levels 0-1; CHEBI:18009
- Fe2+_ion_Cytosol: symbol sa28; levels 0-1; CHEBI:29033
- HMOX1_Cytosol: symbol sa29; levels 0-1; UniProt P09601 HMOX1
- FLVCR1-2: symbol sa30; levels 0-1; fixed; UniProt Q9Y5Y0 FLVCR1
- CO_simple_molecule: symbol sa31; levels 0-1; CHEBI:17245
- Bilirubin_simple_molecule: symbol sa32; levels 0-1; CHEBI:16990
- NADPH_simple_molecule_Cytosol: symbol sa33; levels 0-1; fixed; CHEBI:16474
- NADP+_simple_molecule_Cytosol: symbol sa34; levels 0-1; CHEBI:18009
- BLVRB: symbol sa36; levels 0-1; UniProt P30043 BLVRB
- ABCC1: symbol sa39; levels 0-1; UniProt P02768 ALB
- NRF2_phosphorylated_Nucleus: symbol sa43; levels 0-1; UniProt Q16236 NFE2L2
- BACH1: symbol sa44; levels 0-1; UniProt O14867 BACH1; GeneID 571
- miRNA-155_rna: symbol sa48; levels 0-1; fixed; GeneID 406947
- HMOX1_rna: symbol sa50; levels 0-1; GeneID 3162
- FECH: symbol sa53; levels 0-1; UniProt P22830 FECH
- PRIN9_simple_molecule_Mitochondrial Matrix: symbol sa54; levels 0-1; CHEBI:15430
- Fe2+_ion_Mitochondrial Matrix: symbol sa55; levels 0-1; fixed; CHEBI:29033
- Pb2+_ion: symbol sa56; levels 0-1; fixed; CHEBI:27889
- H+_ion_Mitochondrial Matrix: symbol sa57; levels 0-1; CHEBI:15378
- SUCC-CoA_simple_molecule: symbol sa65; levels 0-1; fixed; CHEBI:57292
- H+_ion_Mitochondrial Matrix: symbol sa67; levels 0-1; fixed; CHEBI:15378
- Gly_simple_molecule: symbol sa68; levels 0-1; fixed; CHEBI:57305
- dALA_simple_molecule_Mitochondrial Matrix: symbol sa69; levels 0-1; CHEBI:356416
- CO2_simple_molecule_Mitochondrial Matrix: symbol sa70; levels 0-1; CHEBI:16526
- CoA-SH_simple_molecule: symbol sa71; levels 0-1; CHEBI:15346
- dALA_simple_molecule_Cytosol: symbol sa72; levels 0-1; CHEBI:356416
- KEAP1: symbol sa78; levels 0-1; fixed; UniProt Q14145 KEAP1
- PBG_simple_molecule: symbol sa101; levels 0-1; CHEBI:58126
- H2O_simple_molecule_Cytosol: symbol sa103; levels 0-1; CHEBI:15377
- H+_ion_Cytosol: symbol sa104; levels 0-1; CHEBI:15378
- HMBL_simple_molecule: symbol sa105; levels 0-1; CHEBI:57845
- H2O_simple_molecule_Cytosol: symbol sa106; levels 0-1; fixed; CHEBI:15377
- NH4+_ion: symbol sa107; levels 0-1; CHEBI:28938
- URO3_simple_molecule: symbol sa111; levels 0-1; CHEBI:15437
- UROS: symbol sa112; levels 0-1; fixed; UniProt P10746 UROS
- COPRO3_simple_molecule_Cytosol: symbol sa113; levels 0-1; CHEBI:15439
- UROD: symbol sa114; levels 0-1; fixed; UniProt P06132 UROD
- COPRO3_simple_molecule_Mitochondrion: symbol sa115; levels 0-1; CHEBI:15439
- PPGEN9_simple_molecule: symbol sa116; levels 0-1; CHEBI:15435
- PRIN9_simple_molecule_Mitochondrion: symbol sa117; levels 0-1; CHEBI:15430
- CPOX: symbol sa118; levels 0-1; fixed; UniProt P36551 CPOX
- O2_simple_molecule_Mitochondrion: symbol sa121; levels 0-1; fixed; CHEBI:15379
- CO2_simple_molecule_Mitochondrion: symbol sa122; levels 0-1; CHEBI:16526
- H2O2_simple_molecule_Mitochondrion: symbol sa123; levels 0-1; CHEBI:16240
- O2_simple_molecule_Mitochondrion: symbol sa124; levels 0-1; fixed; CHEBI:15379
- H2O2_simple_molecule_Mitochondrion: symbol sa125; levels 0-1; CHEBI:16240
- Dimethly fumarate_drug: symbol sa126; levels 0-1; fixed; CHEBI:76004
- Ferroptosis_phenotype: symbol sa127; levels 0-1; GO:0097707
- Poly-unsaturated fatty acid_simple_molecule: symbol sa128; levels 0-1; fixed; CHEBI:26208
- Lipid Peroxide_simple_molecule: symbol sa130; levels 0-1; CHEBI:61051
- Fe2+_ion_default_compartment: symbol sa135; levels 0-1; CHEBI:29033
- O2_simple_molecule_Cytosol: symbol sa136; levels 0-1; fixed; CHEBI:15379
- H+_ion_Cytosol: symbol sa137; levels 0-1; fixed; CHEBI:15378
- Fe3+_ion_default_compartment: symbol sa138; levels 0-1; CHEBI:29034
- SLC40A1_rna: symbol sa140; levels 0-1; GeneID 30061
- FTH1_rna: symbol sa144; levels 0-1; GeneID 2495
- FTL_rna: symbol sa145; levels 0-1; GeneID 2512
- FECH_rna: symbol sa147; levels 0-1; GeneID 2235
- BLVRA_rna: symbol sa150; levels 0-1; GeneID 644
- BLVRB_rna: symbol sa151; levels 0-1; GeneID 645
- Fe(3+)O(OH)_simple_molecule: symbol sa152; levels 0-1; CHEBI:78619
- O2_simple_molecule_default_compartment: symbol sa156; levels 0-1; fixed; CHEBI:15379
- H+_ion_default_compartment: symbol sa157; levels 0-1; fixed; CHEBI:15378
- H2O_simple_molecule_default_compartment: symbol sa158; levels 0-1; CHEBI:15377
- Fe2+_ion_default_compartment: symbol sa162; levels 0-1; CHEBI:29033
- SLC11A2: symbol sa164; levels 0-1; fixed; UniProt P49281 SLC11A2
- Reactive Oxygen Species_simple_molecule_Cytosol: symbol sa165; levels 0-1; CHEBI:26523
- Lipid alcohol_simple_molecule: symbol sa166; levels 0-1; CHEBI:24026
- GPX4: symbol sa167; levels 0-1; fixed; UniProt P36969 GPX4
- HMOX1_Cytosol: symbol sa168; levels 0-1; UniProt P09601 HMOX1
- SARS-CoV-2 Orf3a: symbol sa169; levels 0-1; fixed; UniProt P0DTC3
- Orf9c: symbol sa171; levels 0-1; fixed
- CAND1: symbol sa189; levels 0-1; fixed; UniProt Q86VP6 CAND1
- PKC: symbol sa190; levels 0-1; fixed; InterPro IPR012233
- NRF2_phosphorylated_Cytosol: symbol sa3; levels 0-1; UniProt Q16236 NFE2L2
- e-_ion_default_compartment: symbol sa195; levels 0-1; fixed; CHEBI:10545
- FLVCR1-1: symbol sa196; levels 0-1; fixed; UniProt Q9Y5Y0 FLVCR1
- Heme_simple_molecule_default_compartment: symbol sa197; levels 0-1; CHEBI:30413
- ABCG2: symbol sa198; levels 0-1; fixed; UniProt Q9UNQ0 ABCG2
- ATP_simple_molecule: symbol sa203; levels 0-1; fixed; CHEBI:30616
- ADP_simple_molecule: symbol sa204; levels 0-1; CHEBI:456216
- Pi_simple_molecule: symbol sa205; levels 0-1; CHEBI:18367
- H2O_simple_molecule_Cytosol: symbol sa206; levels 0-1; fixed; CHEBI:15377
- H2O_simple_molecule_default_compartment: symbol sa211; levels 0-1; CHEBI:15377
- H+_ion_default_compartment: symbol sa212; levels 0-1; fixed; CHEBI:15378
- O2_simple_molecule_default_compartment: symbol sa213; levels 0-1; fixed; CHEBI:15379
- Transferrin: symbol sa214; levels 0-1; UniProt P02787 TF
- Fe3+_ion_Endosome Lumen: symbol sa229; levels 0-1; CHEBI:29034
- Fe2+_ion_Endosome Lumen: symbol sa238; levels 0-1; CHEBI:29033
- Fe2+_ion_Cytosol: symbol sa240; levels 0-1; CHEBI:29033
- MCOLN1: symbol sa241; levels 0-1; fixed; UniProt Q9GZU1 MCOLN1
- e-_ion_Endosome Lumen: symbol sa242; levels 0-1; fixed; CHEBI:10545
- STEAP3: symbol sa243; levels 0-1; fixed; UniProt Q658P3 STEAP3
- NRF2_ubiquitinated: symbol sa249; levels 0-1
- NLRP3: symbol sa362; levels 0-1; UniProt Q96P20 NLRP3
- TXNIP: symbol sa363; levels 0-1; UniProt Q9H3M7 TXNIP
- TXN: symbol sa364; levels 0-1; fixed; UniProt P10599 TXN
- 2xHC-TXN: symbol sa366; levels 0-1; UniProt P10599 TXN
- NLRP3_rna: symbol sa367; levels 0-1; GeneID 114548
- ASC: symbol sa375; levels 0-1; fixed; UniProt Q9ULZ3 PYCARD
- proCaspase-1: symbol sa376; levels 0-1; fixed; UniProt P29466 CASP1
- PSTPIP1: symbol sa377; levels 0-1; fixed; UniProt O43586 PSTPIP1
- Double Strand DNA_simple_molecule: symbol sa378; levels 0-1; fixed; CHEBI:16991
- AIM2: symbol sa379; levels 0-1; fixed; UniProt O14862 AIM2
- CTSG: symbol sa381; levels 0-1; fixed; UniProt P08311 CTSG
- CASP1(1-119): symbol sa382; levels 0-1; UniProt P29466 CASP1
- CASP1(298-316): symbol sa385; levels 0-1; UniProt P29466 CASP1
- proIL-1B(1-116): symbol sa460; levels 0-1; UniProt P01584 IL1B
- proIL-18(1-36): symbol sa461; levels 0-1; UniProt Q14116 IL18
- proIL-1B: symbol sa462; levels 0-1; fixed; UniProt P01584 IL1B
- proIL-18: symbol sa463; levels 0-1; fixed; UniProt Q14116 IL18
- IL-1B_Cytosol: symbol sa464; levels 0-1; UniProt P01584 IL1B
- IL-18_Cytosol: symbol sa465; levels 0-1; UniProt Q14116 IL18
- IL-1B_default_compartment: symbol sa466; levels 0-1; UniProt P01584 IL1B
- IL-18_default_compartment: symbol sa467; levels 0-1; UniProt Q14116 IL18
- SARS Orf3a: symbol sa469; levels 0-1; fixed; UniProt P59632
- SARS E: symbol sa471; levels 0-1; fixed; UniProt P59637 E
- Reactive Oxygen Species_simple_molecule_Cytosol: symbol sa493; levels 0-1; fixed; CHEBI:26523
- NLRP3 Elicitor Small Molecules_simple_molecule: symbol sa494; levels 0-1; fixed; CHEBI:46661; CHEBI:16336; CHEBI:30563
- NLRP3 Elicitor Proteins: symbol sa495; levels 0-1; fixed; UniProt P05067 APP; UniProt P09616 hly
- Reactive Oxygen Species_simple_molecule_Cytosol: symbol sa524; levels 0-1; CHEBI:26523

Logical rules
- Nrf2/Maf_complex: level 1 if sa43 = 1 and sa5 = 1; otherwise 0
   inputs: NRF2_phosphorylated_Nucleus (activates), MAF (activates)
   PMID 31827672, PMID 29717933
- BACH1/Maf_complex: level 1 if sa5 = 1 and sa44 = 1; otherwise 0
   inputs: MAF (activates), BACH1 (activates)
   PMID 28082120
   https://www.sciencedirect.com/science/article/pii/S0002944016305326
- Ubiquitin Ligase Complex_complex_Cytosol (csa8): level 1 if sa189 = 0 or csa19 = 1 or sa6 = 1 and sa78 = 1 and sa126 = 0; otherwise 0
   inputs: CAND1 (inhibits), CUL3:RBX1_complex (activates), NRF2_empty (activates), KEAP1 (activates), Dimethly fumarate_drug (inhibits)
   PMID 20486766, PMID 31692987, PMID 15572695, PMID 20486766, PMID 31692987, PMID 16449638
- Ubiquitin Ligase Complex_complex_Cytosol (csa10): level 1 if csa8 = 1; otherwise 0
   inputs: Ubiquitin Ligase Complex_complex_Cytosol (csa8) (activates)
   PMID 20486766, PMID 31692987, PMID 15572695
   https://www.ncbi.nlm.nih.gov/pmc/articles/PMC2966484/figure/f5/
- NLRP3 elicitors:NLRP3 oligomer:ASC:Procaspase1_complex: level 1 if csa81 = 1 and sa376 = 1; otherwise 0
   inputs: NLRP3 elicitors:NLRP3 oligomer:ASC_complex (activates), proCaspase-1 (activates)
   https://identifiers.org/reactome:R-HSA-844612.2
- SLC40A1:CP:Cu2+_complex: level 1 if sa140 = 1; otherwise 0
   inputs: SLC40A1_rna (activates)
- NLRP3 elicitors:NLRP3 oligomer:ASC_complex: level 1 if csa80 = 1 and sa375 = 1 or csa78 = 1 and sa381 = 1; otherwise 0
   inputs: NLRP3 elicitors:NLRP3 oligomer_complex (activates), ASC (activates), NLRP3 elicitors:NLRP3 oligomer:ASC:Procaspase1_complex (activates), CTSG (activates)
   https://identifiers.org/reactome:R-HSA-844610.2 https://identifiers.org/reactome:R-HSA-448678.3
- TFRC:holoTF_complex_Cytosol: level 1 if csa31 = 1 or sa138 = 1 and sa214 = 1; otherwise 0
   inputs: TFRC:TF_complex_Cytosol (activates), Fe3+_ion_default_compartment (activates), Transferrin (activates)
   https://identifiers.org/reactome:R-HSA-917987.1 https://identifiers.org/reactome:R-HSA-917839.1 https://identifiers.org/reactome:R-HSA-917888.2
- TFRC:holoTF_complex_Endosome Lumen: level 1 if csa27 = 1; otherwise 0
   inputs: TFRC:holoTF_complex_Cytosol (activates)
   https://identifiers.org/reactome:R-HSA-917807.2
- TFRC:TF_complex_Endosome Lumen: level 1 if csa29 = 1; otherwise 0
   inputs: TFRC:holoTF_complex_Endosome Lumen (activates)
   https://identifiers.org/reactome:R-HSA-917835.1
- TFRC:TF_complex_Cytosol: level 1 if csa30 = 1; otherwise 0
   inputs: TFRC:TF_complex_Endosome Lumen (activates)
   https://identifiers.org/reactome:R-HSA-917814.1
- Ubiquitin Ligase Complex_complex_Cytosol (csa32): level 1 if csa10 = 1; otherwise 0
   inputs: Ubiquitin Ligase Complex_complex_Cytosol (csa10) (activates)
- NLRP3 elicitors:NLRP3 oligomer_complex: level 1 if csa79 = 1; otherwise 0
   inputs: NLRP3 elicitors:NLRP3_complex (activates)
   https://identifiers.org/reactome:R-HSA-1296421.1
- NLRP3:SUGT1:HSP90_complex: level 1 if sa495 = 1 and csa72 = 1 or sa494 = 1 and csa72 = 1 or (csa74 = 1 or sa471 = 1 or sa469 = 1 or sa524 = 1) and sa362 = 1; otherwise 0
   inputs: NLRP3 Elicitor Proteins (activates), NLRP3:SUGT1:HSP90_complex (activates), NLRP3 Elicitor Small Molecules_simple_molecule (activates), NLRP3 (activates), TXNIP:NLRP3_complex (activates), SARS E (activates), SARS Orf3a (activates), Reactive Oxygen Species_simple_molecule_Cytosol (sa524) (activates)
   PMID 29789363, PMID 26331680
   https://identifiers.org/reactome:R-HSA-873951.2 https://identifiers.org/reactome:R-HSA-874087.2 https://identifiers.org/reactome:R-HSA-844440.2 https://identifiers.org/reactome:R-HSA-1306876.2
- Thioredoxin:TXNIP_complex: level 1 if sa363 = 1 and sa364 = 1; otherwise 0
   inputs: TXNIP (activates), TXN (activates)
   https://identifiers.org/reactome:R-HSA-1250264.2
- BLVRA:Zn2+_complex: level 1 if sa150 = 1; otherwise 0
   inputs: BLVRA_rna (activates)
- NLRP3 elicitors:NLRP3_complex: level 1 if sa494 = 1 and csa72 = 1 or sa495 = 1 and csa72 = 1; otherwise 0
   inputs: NLRP3 Elicitor Small Molecules_simple_molecule (activates), NLRP3:SUGT1:HSP90_complex (activates), NLRP3 Elicitor Proteins (activates)
   https://identifiers.org/reactome:R-HSA-1306876.2 https://identifiers.org/reactome:R-HSA-844440.2
- TXNIP:NLRP3_complex: level 1 if sa362 = 1 and sa363 = 1; otherwise 0
   inputs: NLRP3 (activates), TXNIP (activates)
   https://identifiers.org/reactome:R-HSA-1250272.3
- PSTPIP1 trimer:Pyrin trimer_complex: level 1 if csa85 = 1 and sa377 = 1; otherwise 0
   inputs: Pyrin trimer_complex (activates), PSTPIP1 (activates)
   https://identifiers.org/reactome:R-HSA-879221.2
- dsDNA:AIM2 oligomer_complex: level 1 if csa86 = 1; otherwise 0
   inputs: dsDNA:AIM2_complex (activates)
   https://identifiers.org/reactome:R-HSA-874079.1
- dsDNA:AIM2 oligomer:ASC_complex: level 1 if csa89 = 1 and sa375 = 1; otherwise 0
   inputs: dsDNA:AIM2 oligomer_complex (activates), ASC (activates)
   https://identifiers.org/reactome:R-HSA-844620.1
- dsDNA:AIM2_complex: level 1 if sa378 = 1 and sa379 = 1; otherwise 0
   inputs: Double Strand DNA_simple_molecule (activates), AIM2 (activates)
   https://identifiers.org/reactome:R-HSA-844619.1
- Pyrin trimer:ASC_complex: level 1 if sa375 = 1 and csa85 = 1; otherwise 0
   inputs: ASC (activates), Pyrin trimer_complex (activates)
   https://identifiers.org/reactome:R-HSA-877361.2